OptFlux repository model iCY1106: Glycan Biosynthesis and Metabolism:N-Glycan biosynthesis
Organism: an organism that the file does not name
6 reactions and 10 genes.

1. dolichol kinase (MAL0813), EC 2.7.1.108
   H+ + CTP C9H12N3O14P3 + Dolichol → CDP C9H12N3O11P2 + Dolichyl phosphate  (mitochondrion)
   Genes: MA-073-108

2. dolichyl-phosphate beta-glucosyltransferase (MAL0815), EC 2.4.1.117
   Dolichyl phosphate + udpglucose ⇌ H+ + UDP C9H11N2O12P2 + Dolichyl beta-D-glucosyl phosphate  (mitochondrion)
   Genes: MA-120-93

3. N-acetylglucosaminephosphotransferase (MAL0814), EC 2.7.8.15
   udp-n-acetyl-d-glucosamine + Dolichyl phosphate ⇌ 2 H+ + uridine 5'-monophosphate + N-Acetyl-D-glucosaminyldiphosphodolichol  (cytoplasm)
   Genes: MA-001-2

4. dolichyl-phosphate beta-D-mannosyltransferase (MAL0816), EC 2.4.1.83
   gdp-mannose + Dolichyl phosphate → H+ + GDP C10H12N5O11P2 + Dolichyl phosphate D-mannose  (cytoplasm)
   Genes: MA-210-165

5. Dolichyl phosphate mannose protein mannosyltransferase endoplasmic reticular (MAL0818), EC 2.4.1.109
   H+ + Dolichyl phosphate D-mannose → Dolichyl phosphate + Mannan  (cytoplasm)
   Genes: (MA-073-613) or (MA-210-171)

6. Mannosyl-oligosaccharide 1,2-alpha-mannosidase (MAL0819), EC 3.2.1.113
   water + Mannan → d-mannose  (cytoplasm)
   Genes: (MA-101-102) or (MA-090-181) or (MA-112-116) or (MA-182-131)

Genes: MA-073-108, MA-001-2, MA-120-93, MA-210-165, MA-073-613, MA-210-171, MA-101-102, MA-090-181, MA-112-116, MA-182-131